MYL2
Type: protein
Organism: Homo sapiens
Identifier: P10916
Protein name: Myosin regulatory light chain 2, ventricular/cardiac muscle isoform

Curated causal relations that act on it:
CDC42BPA (Serine/threonine-protein kinase MRCK alpha) up-regulates the activity of MYL2 by phosphorylation at Ser19 (GANSNVFsMFEQTQI).
  Evidence (PMID 9418861; HeLa cell): These approximately 190-kDa myotonic dystrophy kinase-related Cdc42-binding kinases (MRCKs) preferentially phosphorylate nonmuscle myosin light chain at serine 19, which is known to be crucial for activating actin-myosin contractility.

MYLK (Myosin light chain kinase, smooth muscle) up-regulates the activity of MYL2 by phosphorylation.
  Evidence (PMID 18166657; Homo sapiens): MLCK directly phosphorylates MLC2 and is a substrate for ERK1/2 ( ), thus providing a direct link between the Raf-MEK1/2-ERK1/2 module and MLC2. These findings strongly suggest that the phosphorylation of MLC2 stimulated by MLCK and ROCK1/2 is an integral component of the biochemical signal transduction program that promotes noninvasive motility.

NKX2-5 (Homeobox protein Nkx-2.5) increases the expression of MYL2 by transcriptional regulation (indirect).
  Evidence (PMID 9043061; Rattus norvegicus, cardiac muscle cell line): The mammalian homolog of the Drosophila tinman homeobox gene, Nkx2-5, is specifi- cally required for ventricular chamber-specific myosin light chain-2 (MLC-2v) expression and looping morphogenesis during mammalian heart development.